Reaction: 19-octacosenal (MNXM33829) + NADPH (MNXM738702) = NADP(+) (MNXM5) + octacosan-1-ol (MNXM65274)
Not balanced or not checked.
Compounds:
- 19-octacosenal (MNXM33829; metacycM:CPD-8464), C28H54O, charge 0, SMILES CCCCCCCC/C=C/CCCCCCCCCCCCCCCCCC=O
- NADPH (MNXM738702; chebi:57783), C21H26N7O17P3, charge -4, SMILES NC(=O)C1=CN([C@@H]2O[C@H](COP(=O)([O-])OP(=O)([O-])OC[C@H]3O[C@@H](N4C=NC5=C4N=CN=C5N)[C@H](OP(=O)([O-])[O-])[C@@H]3O)[C@@H](O)[C@H]2O)C=CC1
- NADP(+) (MNXM5; chebi:58349), C21H25N7O17P3, charge -3, SMILES NC(=O)C1=CC=C[N+]([C@@H]2O[C@H](COP(=O)([O-])OP(=O)([O-])OC[C@H]3O[C@@H](N4C=NC5=C4N=CN=C5N)[C@H](OP(=O)([O-])[O-])[C@@H]3O)[C@@H](O)[C@H]2O)=C1
- octacosan-1-ol (MNXM65274; chebi:28243), C28H58O, charge 0, SMILES CCCCCCCCCCCCCCCCCCCCCCCCCCCCO

The same reaction in each source database:
- ModelSEED: NADP + Octacosanol = NADPH + 3 H+ + 19-octacosenal

Names: alcohol dehydrogenase [NAD(P)+]; ALCOHOL-DEHYDROGENASE-NADP+-RXN.c.metaexp.CPD-7872_CPD-8464_NADP_NADPH; alcohol dehydrogenase [NAD(P)]; alcohol:NAD(P)+ oxidoreductase; aldehyde reductase (NADPH/NADH); retinal reductase; alcohol dehydrogenase [NAD(P)(+)]
EC numbers: 1.1.1.71 (alcohol dehydrogenase [NAD(P)(+)])
Source identifiers: ModelSEED rxn36129
MetaNetX MNXR181458
